Measured equilibrium constants and enthalpies of enzyme-catalysed reactions
adenylosuccinate(aq) = fumarate(aq) + AMP(aq)
  Carter C.E.; Cohen L.H.; J. Am. Chem. Soc.; 77 499 (1955). Method: spectrophotometry.
  - K' 0.012, T 298.15 K, pH 7, rating C
adenylosuccinate(aq) = fumarate(aq) + AMP(aq)
  Carter C.E.; Cohen L.H.; J. Biol. Chem.; 222 17 (1956). Method: spectrophotometry. Buffer: sodium phosphate (0.05 mol dm-3).
  - K' 0.0063, T 308.15 K, pH 6, rating B
  - K' 0.0074, T 308.15 K, pH 6.75, rating B
  - K' 0.0068, T 308.15 K, pH 7, rating B
1-(5'-Phosphoribosyl)-5-amino-4-(N-succinocarboxamide)-imidazole = Fumarate + 1-(5'-Phosphoribosyl)-5-amino-4-imidazolecarboxamide
  Miller R.W.; Lukens L.N.; Buchanan J.M.; J. Biol. Chem.; 234 1806 (1959). Method: spectrophotometry, chromatography, and radioactivity. Buffer: phosphate (0.023 mol dm-3).
  - K' 0.0023, T 310.15 K, pH 7.2, rating C

Thermodynamics of the reactions of adenylosuccinate lyase (EC 4.3.2.2), NIST TECRDB.